OptFlux repository model iCM925: Cysteine and methionine metabolism /// Glycine, serine and threonine metabolism
Organism: an organism that the file does not name
1 reaction and 1 gene.

1. Cystathionine beta synthase (CYSTS), EC 4.2.1.22
   hcys-L + ser-L => cyst-L + h2o  (cytoplasm)
   Genes: Cbei_0630